Endothelium function by fatty acids
Modulation of endothelium function by fatty acids. Rahul Mallick, et al. Mol Cell Biochem. 2022;477(1):15-38. PMC8755678, F1

Mechanism of free fatty acids-induced endothelial dysfunction. Increased levels of free fatty acids reduce nitric oxide production directly or indirectly by mediating oxidative stress (ROS upregulation), upregulation of inflammatory signaling (NF-κB upregulation), and downregulation of insulin and calcium signaling. In addition, RAS activation by free fatty acids or oxidation of LDL can lead to vasoconstriction by ET-1 upregulation. Even apoptotic pathway activation by free fatty acids induces endothelial cells and endothelial progenitor cells apoptosis. Endothelial dysfunction ultimately leads to atherosclerosis events, coronary artery disease, hypertension, heart failure, peripheral vascular disease, stroke, and end-stage renal disease

Text mining of the figure suggests these Homo sapiens genes: NOS3, ENO4, NFKB1, RELA, RELB, REL, NFKB2, DECR1, CYBA, CYBB, DUOX1, DUOX2, NCF1, NCF2, NCF4, NOX1, NOX3, NOX4, NOX5, RAC1, BAX, CRK, MAPK14, MAPK1, AIMP2, GRAP2, AHSA1, POLDIP2, MAPK11, MAPK12, MAPK13, TP53, EDN1
